Molecular regulatory mechanisms of dormant PGCCs
Dormant cancer cells and polyploid giant cancer cells: The roots of cancer recurrence and metastasis. Yuqi Jiao, et al. Clin Transl Med. 2024 Feb;14(2). PMC10870057, F2

Molecular regulatory mechanisms of dormant PGCCs. Cancer cells enter a dormant state and resist various stressors by maintaining a cell cycle arrest. PGCCs possess major characteristics of dormant cancer cells, including cell cycle arrest. PGCCs represent a dormant form of the stress‐induced cancer cell cycle. PGCCs‐related signalling pathways were consistent with the molecular characteristics of dormant cells. Alterations in several cell cycle‐related proteins (PLK1, AURKA/B, P53, CHK1, CHK2, Cdc42, PAK1, Stathmin, p21, ATM, ATR, p38MAPK, ERK, CDK1, cyclinB1 and CD133) may maintain PGCCs dormancy

Automatic matches of the figure's words to Homo sapiens gene names (unchecked): CDC42, CDH1, AURKA, CDC25C, AURKB, NR2F1, MYC, SOX2, RGS2, ATR
